Casini2022 - Methanothermobacter marburgensis Marburg (BioModels MODEL2211290003): Acetyl-CoA pathway
Organism: Methanothermobacter marburgensis str. Marburg
1 reaction and 1 gene.

reaction | equation | compartment | EC | gene rule | PMID
Acetyl-CoA synthetase/acetate CoA ligase | Acetate + ATP + Coenzyme A, CoA-SH => Acetyl-CoA + AMP + Diphosphate + Intracellular proton, H+_c | cytosol | 6.2.1.1 | ISG34_00940 | -